iralukast
Homo sapiens, Comparative Toxicogenomics Database, MeSH C067425

Iralukast binds to protein:
- CYSLTR1 (PMID 10825389)

Interactions in context:
- iralukast inhibits the reaction [Leukotriene D4 binds to CYSLTR1 protein] (PMID 10825389)
